mRNA decay by 5' to 3' exoribonuclease

Organism: Homo sapiens
Source: Reactome R-HSA-430039; GO: nuclear-transcribed mRNA catabolic process, deadenylation-dependent decay (GO:0000288)

Degradation of mRNA from 5' to 3' occurs in three steps. First, the mRNA is bound at its 3' end by the Lsm1-7 complex. The bound Lsm1-7 may prevent nucleases from accessing the 3' end. Second, the 7-methylguanosine cap of the mRNA is hydrolyzed by the DCP1-DCP2 complex. Third, the 5' end of the decapped mRNA is attacked by the XRN1 exoribonuclease which digests the remainder of the mRNA from 5' to 3'. These processes may be physically connected by PATL1, the homolog of yeast Pat1, which stably binds the Lsm1-7 complex and interacts with the DCP1-DCP2 decapping complex and the Ccr4-NOT deadenylation complex (Ozgur et al. 2010).
Evidence (PubMed): 14749774, 20584987, 16141059, 15475613, 11283721, 17245413, 19239894

Part of: Deadenylation-dependent mRNA decay

Steps in order:

Reaction 1: Lsm1-7 Complex binds deadenylated mRNA
Equation: mature mRNA (eukaryotic, capped and deadenylated) + Lsm1-7 Complex => Deadenylated mRNA:Lsm1-7 Complex
Location: cytosol
The Lsm1-7 complex forms a heptameric ring that binds the 3' oligoadenylated ends of mRNAs that have been deadenylated. The bound Lsm1-7 may prevent access of the exosome (a 3' to 5' exonuclease) to the 3' end and thereby direct the mRNA to the 5' to 3' exonuclease pathway. The yeast Lsm1-7 complex has a preference for oligoadenylated RNA compared to polyadenylated RNA, however other determinants of binding by Lsm1-7 are unknown.
Where:
  Lsm1-7 Complex = complex of PATL1, LSM6, LSM2, LSM4, LSM1, LSM3, LSM5, LSM7(1-103)
  Deadenylated mRNA:Lsm1-7 Complex = complex of mature mRNA (eukaryotic, capped and deadenylated), Lsm1-7 Complex
Evidence (PubMed): 15711010, 14749774, 19279404, 16051491, 16141059, 15475613, 11283721, 17245413, 19239894, 15231747
Follows, from another pathway: PARN deadenylates mRNA (in Deadenylation of mRNA); CCR4-NOT complex deadenylates mRNA (in Deadenylation of mRNA)
Leads to: step 2

Reaction 2: DCP1-DCP2 complex decaps mRNA
Equation: Deadenylated mRNA:Lsm1-7 Complex + H2O => Decapped mRNA:LSM1-7 Complex + 7-MeGDP
Location: cytosol
Enzyme or catalyst: DCP1-DCP2 Decapping Complex, RNA exonuclease activity, producing 5'-phosphomonoesters (active unit: DCP2) (EC 3.1.13)
The DCP1-DCP2 decapping complex binds the 7-methylguanosine cap of mRNA and hydrolyzes the triphosphate bond to yield 7-methylguanosine 5'-diphosphate and RNA with 5'-monophosphate. The DCP2 subunit of the complex catalyzes the hydrolysis. DCP2 has higher affinity for some subsets of mRNA.
Where:
  Decapped mRNA:LSM1-7 Complex = complex of decapped mRNA with 5' monophosphate, Lsm1-7 Complex
  7-MeGDP = 7-methylguanosine
  DCP1-DCP2 Decapping Complex = complex of DCP2, DCP1A, DCP1B, EDC4, EDC3, DDX6
Evidence (PubMed): 12218187, 14749774, 12923261, 19061636, 11283721, 17245413, 19239894, 12417715, 15085179, 12486012, 16141059, 15475613, 16246173, 18039849
Leads to: step 3

Reaction 3: 5' to 3' exoribonuclease hydrolyzes decapped mRNA
Equation: Decapped mRNA:LSM1-7 Complex + H2O => AMP + CMP + UMP + GMP + Lsm1-7 Complex
Location: cytosol
Enzyme or catalyst: XRN1, 5'-3' RNA exonuclease activity (EC 3.1.13)
The XRN1 exoribonuclease hydrolyzes decapped mRNA from 5' to 3' and yields ribonucleotides having 5'-monophosphates. In yeast Xrn1 associates with the Lsm1-7 complex.
Where:
  CMP = cytidine 5'-monophosphate(2-)
  UMP = uridine 5'-monophosphate(2-)
  GMP = guanosine 5'-monophosphate(2-)
Evidence (PubMed): 14749774, 12515382, 16299471, 16141059, 15475613, 11283721, 17245413, 19239894

Participating genes (15): DCP1A, DCP1B, DCP2, DDX6, EDC3, EDC4, LSM1, LSM2, LSM3, LSM4, LSM5, LSM6, LSM7, PATL1, XRN1